MNXR186022: reaction in the MetaNetX namespace

Reaction: UDP (MNXM1102128) + H(+) (MNXM1) + Core1 (MNXM744370) = UDP-alpha-D-galactose (MNXM1104754) + D-Gal-NAc--Glycoproteins (MNXM739755)
Mass and charge balanced.

The same reaction in each source database:
- ModelSEED rxn44958: D-Gal-NAc--Glycoproteins + UDP-D-galactopyranose = UDP + Core1
